4-(3-Methylbut-2-enyl)-L-tryptophan (cpd02632) in ModelSEED biochemistry

formula C16H20N2O2, charge 0, mass 272.0; SMILES CC(C)=CCc1cccc2[nH]cc(C[C@H]([NH3+])C(=O)[O-])c12; InChIKey MZSPRSJAOSKAAT-ZDUSSCGKSA-N

Synonyms: (2S)-2-azaniumyl-3-[4-(3-methylbut-2-en-1-yl)-1H-indol-3-yl]propanoate; 4-Dimethylallyl-L-tryptophan; 4-L-DMAT; 4-prenyl-L-tryptophan

KEGG C04290; MetaCyc CPD-460; ChEBI 58209

Formed in:
- L-Tryptophan + DMAPP => PPi + 4-(3-Methylbut-2-enyl)-L-tryptophan (rxn01212, EC 2.5.1.34)
Consumed in:
- H+ + 4-(3-Methylbut-2-enyl)-L-tryptophan => H2O + Elymoclavine (rxn15512)
- S-Adenosyl-L-methionine + 4-(3-Methylbut-2-enyl)-L-tryptophan <=> S-Adenosyl-homocysteine + H+ + 4-DMA L-abrine (rxn21759, EC 2.1.1.261)